Transcription factor: Hsf1 (heat shock factor 1)
Species: Mus musculus
Database: TRRUST v2
Content: regulatory links found by sentence-based text mining and checked by hand

Activated targets (1):
- Hspa1b (heat shock protein family A (Hsp70) member 1B): PMID 14766729
